Organism: Shigella dysenteriae serotype 1 (strain Sd197)

Sub-pathway: adenosylcobalamin from cob(II)yrinate a,c-diamide
Step 7 of 7: Adenosylcobinamide-GDP ribazoletransferase, gene cobS (SDY_2241), UniProt Q32ED1, EC 2.7.8.26
  alpha-ribazole + adenosylcob(III)inamide-GDP = adenosylcob(III)alamin + GMP + H(+) [RHEA:16049]
  alpha-ribazole 5'-phosphate + adenosylcob(III)inamide-GDP = adenosylcob(III)alamin 5'-phosphate + GMP + H(+) [RHEA:23560]
  Cofactors: Mg(2+)
  Location: Cell inner membrane; Multi-pass membrane protein
  Evidence for the pathway: by sequence model

Sub-pathway: precorrin-2 from uroporphyrinogen III
Step 1 of 1: Siroheme synthase, gene cysG (SDY_3530), UniProt Q32AZ8, EC 2.1.1.107, 1.3.1.76, 4.99.1.4
  uroporphyrinogen III + 2 S-adenosyl-L-methionine = precorrin-2 + 2 S-adenosyl-L-homocysteine + H(+) [RHEA:32459]
  precorrin-2 + NAD(+) = sirohydrochlorin + NADH + 2 H(+) [RHEA:15613]
  siroheme + 2 H(+) = sirohydrochlorin + Fe(2+) [RHEA:24360]
  Evidence for the pathway: by sequence model

Sub-pathway: sirohydrochlorin from precorrin-2
Step 1 of 1: Siroheme synthase, gene cysG (SDY_3530), UniProt Q32AZ8, EC 2.1.1.107, 1.3.1.76, 4.99.1.4
  uroporphyrinogen III + 2 S-adenosyl-L-methionine = precorrin-2 + 2 S-adenosyl-L-homocysteine + H(+) [RHEA:32459]
  precorrin-2 + NAD(+) = sirohydrochlorin + NADH + 2 H(+) [RHEA:15613]
  siroheme + 2 H(+) = sirohydrochlorin + Fe(2+) [RHEA:24360]
  Evidence for the pathway: by sequence model

Pathway: adenosylcobalamin biosynthesis (cofactor biosynthesis) in Shigella dysenteriae serotype 1 (strain Sd197).
